EC 3.1.3.10: glucose-1-phosphatase (BRENDA) (part 1 of 2)
Reaction: alpha-D-glucose 1-phosphate + H2O = D-glucose + phosphate
Class: Hydrolases > Acting on ester bonds > Phosphoric-monoester hydrolases
Synonyms: More, periplasmic acid glucose-1-phosphatase, G-1-Pase, glucose-1-phosphate-phosphatase, hexose-1-phosphatase, acid phosphatase, acid glucose-1-phosphatase, glucose monophosphatase, pea-seed acid phosphatase, G1Pase, AGP, AgpE, agpC, agpP
KEGG pathways: Aminobenzoate degradation; Biosynthesis of secondary metabolites; Galactose metabolism; Glycerolipid metabolism; Glycine, serine and threonine metabolism; Glycolysis / Gluconeogenesis; Inositol phosphate metabolism; Microbial metabolism in diverse environments; Purine metabolism; Starch and sucrose metabolism
MetaCyc pathways: 1,3-propanediol biosynthesis (engineered); L-serine biosynthesis II; adenosine nucleotides degradation II; gluconeogenesis III; glucose and glucose-1-phosphate degradation; phytate degradation I
BRENDA pathways: degradation of aromatic, nitrogen containing compounds; myo-inositol biosynthesis; purine metabolism; serine metabolism

Protein in Escherichia coli: studied in [Pradel 1988, Dassa 1990, Pradel 1990, Pradel 1991, Jia 2001, Lee 2003]
Natural substrates and products in Escherichia coli: D-fructose 1,6-diphosphate + H2O -> D-fructose + phosphate [Pradel 1988]; D-fructose 1-phosphate + H2O -> D-fructose + phosphate [Pradel 1988]; D-fructose 6-phosphate + H2O -> D-fructose + phosphate [Pradel 1988]; D-glucose 1-phosphate + H2O -> D-glucose + phosphate [Pradel 1988, Dassa 1990, Pradel 1990]; D-glucose 6-phosphate + H2O -> D-glucose + phosphate [Pradel 1988]; D-ribose 5-phosphate + H2O -> D-ribose + phosphate [Pradel 1988]; D-fructose 1,6-diphosphate + H2O <=> D-fructose + phosphate [Pradel 1991]; D-fructose 1-phosphate + H2O <=> D-fructose + phosphate [Pradel 1991]; D-fructose 6-phosphate + H2O <=> D-fructose + phosphate [Pradel 1991]; D-galactose 1-phosphate + H2O <=> D-galactose + phosphate [Pradel 1991]; D-glucose 1-phosphate + H2O <=> D-glucose + phosphate [Pradel 1991]; D-glucose 6-phosphate + H2O <=> D-glucose + phosphate [Pradel 1991]; D-glucose 6-phosphate + H2O -> D-glucose + phosphate (the enzyme acts as a D-glucose scavenger) [Lee 2003]; myo-inositol hexakisphosphate + H2O -> ? + phosphate (the enzyme is potentially involved in pathogenic inositol phosphate signal transduction pathways via type III secretioin into the host cell) [Lee 2003]
Substrates and products in Escherichia coli: 4-nitrophenyl phosphate + H2O -> 4-nitrophenol + phosphate [Pradel 1988]; glycerol 2-phosphate + H2O -> glycerol + phosphate [Pradel 1988]; glycerol 3-phosphate + H2O -> glycerol + phosphate [Pradel 1988]; D-glucose 1-phosphate + H2O -> D-glucose + phosphate [Jia 2001, Lee 2003]; D-glucose 6-phosphate -> D-glucose + phosphate [Lee 2003]; D-glucose 6-phosphate + H2O -> D-glucose + phosphate [Lee 2003]; D-ribose 5-phosphate -> D-ribose + phosphate [Lee 2003]; fructose 1-phosphate -> fructose + phosphate [Lee 2003]; myo-inositol hexakisphosphate + H2O -> ? + phosphate [Lee 2003]; p-nitrophenyl phosphate -> p-nitrophenol + phosphate [Lee 2003]
KM in Escherichia coli: 0.5 mM for D-glucose 1-phosphate [Pradel 1988]; 15 mM for D-glucose 6-phosphate [Pradel 1988]; 25 mM for D-fructose 6-phosphate [Pradel 1988]; 30 mM for 4-nitrophenyl phosphate [Pradel 1988]; 30 mM for D-ribose 5-phosphate [Pradel 1988]; 50 mM for D-Fructose 1-phosphate [Pradel 1988]; 100 mM for Glycerol 2-phosphate [Pradel 1988]; 0.39 mM for D-glucose 1-phosphate (pH 6.5) [Lee 2003]; 0.54 mM for myo-inositol hexakisphosphate (pH 4.5) [Lee 2003]; 1.6 mM for D-glucose 6-phosphate [Lee 2003]; 2.2 mM for D-Fructose 1-phosphate [Lee 2003]; 11 mM for D-ribose 5-phosphate [Lee 2003]; 13 mM for p-nitrophenyl phosphate (pH 3.5) [Lee 2003]
kcat in Escherichia coli: 3-6 s-1 for p-nitrophenyl phosphate (pH 3.5) [Lee 2003]; 12 s-1 for myo-inositol hexakisphosphate (pH 4.5) [Lee 2003]; 42 s-1 for D-ribose 5-phosphate [Lee 2003]; 82 s-1 for D-glucose 6-phosphate [Lee 2003]; 95 s-1 for D-Fructose 1-phosphate [Lee 2003]; 117 s-1 for D-glucose 1-phosphate (pH 6.5) [Lee 2003]
Localisation in Escherichia coli: periplasm (periplasm extracts made by osmotic shock of strain SBS1405(pEP1376)) [Pradel 1988]; periplasm [Lee 2003]
Subunits in Escherichia coli: dimer (1 * 44000 + 1 * 44000, SDS-PAGE) [Pradel 1988]; dimer (two monomers of enzyme in asymmetric unit) [Jia 2001]
Molecular weight in Escherichia coli: 44000 Da (SDS-Page of osmotic shock fluid of strain SBS1405(pEP1376)) [Pradel 1988]; 45680 Da (calculalted from amino acid sequence) [Jia 2001]
pH optimum in Escherichia coli: 4-5 (with 4-nitrophenyl phosphate 25 mM as substrate) [Pradel 1988]; 4 [Pradel 1990]; 3.5 (p-nitrophenyl phosphate as substrate) [Lee 2003]; 4.5 (myo-inositol hexakisphophate as substrate) [Lee 2003]; 6.5 (D-glucose 1-phosphate as substrate) [Lee 2003]
pH range in Escherichia coli: 3-9 (with 4-nitrophenyl-phosphate 25 mM as substrate) [Pradel 1988]; 2.5-9.5 (D-glucose 1-phosphate as substrate) [Lee 2003]; 3-7 (myo-inositol hexakisphophate as substrate) [Lee 2003]; 3-6.5 (p-nitrophenyl phosphate as substrate) [Lee 2003]
Temperature optimum in Escherichia coli: 37 °C (temperature used in the assay with 25 mM 4-nitrophenyl phosphate in 50 mM potassium phthalate-HCl buffer pH 4.5) [Pradel 1988]
Crystal structure in Escherichia coli: X-ray analysis [Jia 2001]; determination of crystal structure by multiwavelength anomalous dispersion using a tungstate derivate together with the H18A inactive mutant complex structure with D-glucose 1-phosphate at 2.4 A resolution [Lee 2003]
Cloning in Escherichia coli: in vivo cloning technique with plasmid Mu dII4042, expression in Escherichia coli strain SBS1295 [Pradel 1988]; plasmid cloning with pEP1376, a derivate of pBR322 carrying a 1,8-kb DNA fragment containing the entire agp gene [Pradel 1990]
Names used in Escherichia coli: acid phosphatase [Pradel 1988]; acid glucose-1-phosphatase [Dassa 1990, Pradel 1991]; G-1-Pase [Pradel 1990, Pradel 1991]; periplasmic acid glucose-1-phosphatase [Pradel 1990, Pradel 1991]

Protein in Pholiota nameko: studied in [Joh 1998]
Natural substrates and products in Pholiota nameko: D-fructose 1-phosphate + H2O -> D-fructose + phosphate [Joh 1998]; D-fructose 6-phosphate + H2O -> D-fructose + phosphate [Joh 1998]; D-galactose 1-phosphate + H2O -> D-galactose + phosphate [Joh 1998]; D-glucose 1-phosphate + H2O -> D-glucose + phosphate [Joh 1998]; D-glucose 6-phosphate + H2O -> D-glucose + phosphate [Joh 1998]; D-ribose 5-phosphate + H2O -> D-ribose + phosphate [Joh 1998]
Substrates and products in Pholiota nameko: 4-nitrophenyl phosphate + H2O -> 4-nitrophenol + phosphate [Joh 1998]; ADP + H2O -> AMP + phosphate [Joh 1998]; ATP + H2O -> ADP + phosphate [Joh 1998]; phosphoenolpyruvate + H2O -> pyruvate + phosphate [Joh 1998]
Metals and ions in Pholiota nameko: CaCl2 (relative activity in presence of CaCl2 10mM 123%) [Joh 1998]; EDTA (relative activity in presence of EDTA 10mM 104%) [Joh 1998]; NaF (relative activity in presence of NaF 10mM 114%) [Joh 1998]
Inhibitors (-) in Pholiota nameko: (NH4)6Mo7O24 (98% inhibition of 4 -nitrophenyl phosphate hydrolysis by 1.0 mM) [Joh 1998]; CuSO4 (55% inhibition of 4-nitrophenyl phosphate hydrolysis by 10 mM) [Joh 1998]; HgCl2 (99% inhibition of 4-nitrophenyl phosphate hydrolysis by 10 mM) [Joh 1998]; NaF (no inhibition through NaF for the acid phosphatase AP35) [Joh 1998]; tartaric acid (36% inhibition of 4-nitrophenyl phosphate hydrolysis by 10 mM) [Joh 1998]
KM in Pholiota nameko: 2.2 mM for 4-nitrophenyl phosphate [Joh 1998]; 4.8 mM for D-glucose 1-phosphate [Joh 1998]; 7.9 mM for D-ribose 5-phosphate [Joh 1998]; 12.2 mM for D-Fructose 1-phosphate [Joh 1998]; 12.3 mM for phosphoenolpyruvate [Joh 1998]; 13.4 mM for Adenosine diphosphate [Joh 1998]; 14.3 mM for D-fructose 6-phosphate [Joh 1998]; 56.7 mM for Adenosine triphosphate [Joh 1998]; 85.4 mM for D-galactose 1-phosphate [Joh 1998]
kcat in Pholiota nameko: 0.0005 s-1 for ribose 5-phosphate [Joh 1998]; 0.000667 s-1 for phosphoenolpyruvate [Joh 1998]; 0.00167 s-1 for fructose 6-phosphate [Joh 1998]; 0.00217 s-1 for fructose 1-phosphate [Joh 1998]; 0.0035 s-1 for ADP [Joh 1998]; 0.0348 s-1 for Galactose 1-phosphate [Joh 1998]; 0.0393 s-1 for glucose 1-phosphate [Joh 1998]
Specific activity in Pholiota nameko: 30 µmol/min/mg (with ribose 5-phosphate as substrate, purification procedure described) [Joh 1998]; 30 µmol/min/mg (with nitrophenyl phosphate as substrate, purification procedure described) [Joh 1998]; 40 µmol/min/mg (with phosphoenolpyruvate as substrate) [Joh 1998]; 40 µmol/min/mg (purification procedure described) [Joh 1998]; 100 µmol/min/mg (with D-fructose 6-phosphate as substrate, purification procedure described) [Joh 1998]; 130 µmol/min/mg (purification procedure described) [Joh 1998]; 130 µmol/min/mg (with D-fructose 1-phosphate as substrate) [Joh 1998]; 210 µmol/min/mg (purification procedure described) [Joh 1998]; 210 µmol/min/mg (with adenosine diphosphate as substrate) [Joh 1998]; 410 µmol/min/mg (purification procedure described) [Joh 1998]; 410 µmol/min/mg (with adenosine triphosphate as substrate) [Joh 1998]; 2090 µmol/min/mg (purification procedure described) [Joh 1998]; 2090 µmol/min/mg (with D-galactose 1-phosphate as substrate) [Joh 1998]; 2360 µmol/min/mg (purification procedure described) [Joh 1998]; 2360 µmol/min/mg (with D-glucose 1-phosphate as substrate) [Joh 1998]
Molecular weight in Pholiota nameko: 35000 Da (SDS-PAGE) [Joh 1998]
pH optimum in Pholiota nameko: 5.9 (purified enzyme) [Joh 1998]; 5.9 (with 4-nitrophenyl phosphate 15 mM, as substrate) [Joh 1998]
Temperature optimum in Pholiota nameko: 40 °C (with 4-nitrophenyl phosphate as substrate) [Joh 1998]
pH stability in Pholiota nameko: 3-7 (purified enzyme, with 4-nitrophenyl phosphate 15 mM as substrate, activity rapidly lost above pH8) [Joh 1998]
Names used in Pholiota nameko: acid phosphatase [Joh 1998]

Protein in Enterobacter cloacae: enzyme additionally can act as 3-phytase but is only able to cleave off the third phosphate group of myo-inositol [Herter 2006]; isolate from seawater, gene AgpEnB11 [Kim 2010]
Natural substrates and products in Enterobacter cloacae: alpha-D-glucose 1-phosphate + H2O -> D-glucose + phosphate (high activity) [Kim 2010]; alpha-D-glucose 6-phosphate + H2O -> D-glucose + phosphate (high activity) [Kim 2010]
Substrates and products in Enterobacter cloacae: D-fructose 1-phosphate + H2O -> D-fructose + phosphate [Herter 2006]; D-fructose 6-phosphate + H2O -> D-fructose + phosphate [Herter 2006]; D-glucose 1-phosphate + H2O -> D-glucose + phosphate [Herter 2006]; D-glucose 6-phosphate + H2O -> D-glucose + phosphate [Herter 2006]; myo-inositol hexakisphosphate + H2O -> ? + phosphate (product: enzyme is only able to cleave off the third phosphate group of myo-inositol) [Herter 2006]; p-nitrophenyl phosphate + H2O -> p-nitrophenol + phosphate [Herter 2006]; the enzyme hydrolyzes a wide variety of phosphorylated compounds, primarily small monosaccharide phosphates, overview [Kim 2010]
Metals and ions in Enterobacter cloacae: Ca2+ (activates) [Kim 2010]; Co2+ (activates) [Kim 2010]
Inhibitors (-) in Enterobacter cloacae: Cu2+ [Kim 2010]
KM in Enterobacter cloacae: 0.31 mM for D-glucose 1-phosphate (37°C, pH 5.0) [Herter 2006]; 0.47 mM for D-glucose 6-phosphate (37°C, pH 5.0) [Herter 2006]; 0.51 mM for myo-inositol hexakisphosphate (37°C, pH 5.0) [Herter 2006]; 0.62 mM for D-Fructose 1-phosphate (37°C, pH 5.0) [Herter 2006]; 0.66 mM for D-fructose 6-phosphate (37°C, pH 5.0) [Herter 2006]; 13 mM for p-nitrophenyl phosphate (37°C, pH 5.0) [Herter 2006]
kcat in Enterobacter cloacae: 24 s-1 for myo-inositol hexakisphosphate (37°C, pH 5.0) [Herter 2006]; 30 s-1 for p-nitrophenyl phosphate (37°C, pH 5.0) [Herter 2006]; 105 s-1 for D-fructose 6-phosphate (37°C, pH 5.0) [Herter 2006]; 109 s-1 for D-glucose 6-phosphate (37°C, pH 5.0) [Herter 2006]; 111 s-1 for D-Fructose 1-phosphate (37°C, pH 5.0) [Herter 2006]; 145 s-1 for D-glucose 1-phosphate (37°C, pH 5.0) [Herter 2006]
Specific activity in Enterobacter cloacae: 32 µmol/min/mg (substrate myo-inositol hexakisphosphate, 37°C, pH 5.0) [Herter 2006]; 40 µmol/min/mg (substrate D-fructose 6-phosphate, 37°C, pH 5.0) [Herter 2006]; 142 µmol/min/mg (substrate D-fructose 1-phosphate, 37°C, pH 5.0) [Herter 2006]; 146 µmol/min/mg (substrate D-glucose 1-phosphate, 37°C, pH 5.0) [Herter 2006]; 159 µmol/min/mg (substrate D-glucose 6-phosphate, 37°C, pH 5.0) [Herter 2006]; 196 µmol/min/mg (substrate D-glucose 1-phosphate, 37°C, pH 5.0) [Herter 2006]
Localisation in Enterobacter cloacae: intracellular [Kim 2010]
Subunits in Enterobacter cloacae: dimer (2 * 44000, SDS-PAGE) [Herter 2006]; x * 47000, recombinant His-tagged enzyme, SDS-PAGE [Kim 2010]
Molecular weight in Enterobacter cloacae: 44000 Da (2 * 44000, SDS-PAGE) [Herter 2006]; 82500 Da (gel filtration) [Herter 2006]; 125000 Da (PAGE) [Herter 2006]; 47000 Da (x * 47000, recombinant His-tagged enzyme, SDS-PAGE) [Kim 2010]
pH optimum in Enterobacter cloacae: 5 (recombinant His-tagged enzyme) [Kim 2010]
pH range in Enterobacter cloacae: 2-10 (activity profile, overview) [Kim 2010]
Temperature optimum in Enterobacter cloacae: 50 °C (recombinant His-tagged enzyme) [Kim 2010]
Temperature range in Enterobacter cloacae: 30-70 °C (activity profile, overview) [Kim 2010]
pH stability in Enterobacter cloacae: 2-10 (stability profile, overview) [Kim 2010]
Thermal stability in Enterobacter cloacae: 30-70 °C (stability profile, overview) [Kim 2010]
Cloning in Enterobacter cloacae: gene AgpEnB11, DNA and amino acid sequence determination and analysis, overexpression of the His-tagged enzyme in Escherichia coli strain BL21(DE3) [Kim 2010]
Purification in Enterobacter cloacae: recombinant His-tagged enzyme from Escherichia coli by nickel affinity chromatography [Kim 2010]
Names used in Enterobacter cloacae: AgpE [Herter 2006]; acid glucose-1-phosphatase [Kim 2010]; AGP [Kim 2010]

Protein in Bombyx mori: L.var. white, yellow, zebra [Faulkner 1955]; studied in [Konichev 1997]
Natural substrates and products in Bombyx mori: D-fructose 6-phosphate + H2O -> D-fructose + phosphate [Faulkner 1955]; D-galactose 1-phosphate + H2O -> D-galactose + phosphate [Faulkner 1955]; D-glucose 1-phosphate + H2O => D-glucose + phosphate [Faulkner 1955]; D-glucose 6-phosphate + H2O -> D-glucose + phosphate [Faulkner 1955, Konichev 1997]; D-ribose 5-phosphate + H2O -> D-ribose + phosphate [Faulkner 1955]; D-galactose 1-phosphate + H2O => D-galactose + phosphate [Konichev 1997]; D-glucose 1-phosphate + H2O => D-glucose + phosphate (multiple forms of glucose-1-phosphatase specify for glucose 1-phosphate and galactose 1-phosphate in hemolymph of the silkworm) [Konichev 1997]
Substrates and products in Bombyx mori: 3-phosphoglycerate + H2O -> 2,3-dihydroxypropanoic acid + phosphate [Faulkner 1955]; 4-nitrophenyl phosphate + H2O -> 4-nitrophenol + phosphate [Faulkner 1955]; ATP + H2O -> ADP + phosphate [Faulkner 1955]; D-fructose 1,6-diphosphate + H2O -> D-fructose + phosphate [Faulkner 1955]; D-glucose 1-phosphate + H2O -> D-glucose + phosphate [Faulkner 1955, Konichev 1997]; D-glucose 6-phosphate + H2O -> D-glucose + phosphate (no catalysis) [Faulkner 1955]; diphosphate + H2O -> 2 phosphate [Faulkner 1955]; glycerol 2-phosphate + H2O -> glycerol + phosphate [Faulkner 1955]; ADP + H2O -> AMP + phosphate [Konichev 1997]; AMP + H2O -> adenosine + phosphate (enzyme form GP3 of the fat body is inactive with AMP) [Konichev 1997]; ATP + H2O -> ADP + phosphate (enzyme forms GP3 and GP3') [Konichev 1997]
Inhibitors (-) in Bombyx mori: Na3As04 (85% inhibition of D-glucose 1-phosphate hydrolysis by 10 mM) [Faulkner 1955]; NaF (56% inhibition of D-glucose 1-phosphate hydrolysis by 0.2 mM) [Faulkner 1955]; phosphate (54% inhibition of D-glucose 1-phosphate hydrolysis by 10 mM) [Faulkner 1955]; Sodium citrate (25% inhibition of D-glucose 1-phosphate hydrolysis by 10 mM) [Faulkner 1955]
Source tissue in Bombyx mori: blood [Faulkner 1955]; fat body (enzyme forms GP2 and GP3) [Konichev 1997]; hemolymph (enzyme forms GP1, GP4, GP5) [Konichev 1997]; intestinal wall (enzyme form GP3') [Konichev 1997]
Molecular weight in Bombyx mori: 35000 Da (enzyme form GP1 present in hemolymph) [Konichev 1997]; 45000 Da (gel filtration Sephadex G-75, G100, ion-exchange chromatography on ADP-Sepharose, preparative isoelectrofocusing with Ampholines, preparative electrophoresis in blocks of polyacrylamide gel) [Konichev 1997]; 45000 Da (enzyme form GP2 present in the fat body) [Konichev 1997]; 52000 Da (enzyme form GP4 present in hemolymph) [Konichev 1997]; 54000 Da (enzyme form GP3' present in the fat body) [Konichev 1997]; 55000 Da (multiple forms of certain enzyms were isolated using a combination of the methods above) [Konichev 1997]; 55000 Da (enzyme form GP3 present in the fat body) [Konichev 1997]; 102000 Da (enzyme form GP5 present in hemolymph) [Konichev 1997]
pH optimum in Bombyx mori: 4-4.5 [Faulkner 1955]; 4 (enzyme form GP3') [Konichev 1997]; 4.8 (enzyme forms GP1, GP2 and GP5) [Konichev 1997]; 5.2 (enzyme form GP4) [Konichev 1997]; 5.6 (enzyme form GP3) [Konichev 1997]
pH range in Bombyx mori: 2.5-7.5 (about 50% of maximal activity at pH 6.5 with 10 mM D-glucose 1-phosphate) [Faulkner 1955]
Temperature optimum in Bombyx mori: 30 °C (temperature used in the assay with D-glucose 1-phosphate between 0.5 and 4 mM) [Faulkner 1955]
Storage in Bombyx mori: -28 ºC,blood, at least 3 months without loss of activity [Faulkner 1955]
Purification in Bombyx mori: multiple enzyme forms GP1-GP5 [Konichev 1997]
Names used in Bombyx mori: hexose-1-phosphatase [Faulkner 1955]; acid phosphatase (acid phosphatase is unequal to glucose-1-phosphatase) [Konichev 1997]

Protein in Pisum sativum: L.var. 99L, var.Alaska [Turner 1960, Saugy 1988]
Natural substrates and products in Pisum sativum: D-glucose 1-phosphate + H2O -> D-glucose + phosphate [Turner 1960]; D-glucose 6-phosphate + H2O -> D-glucose + phosphate [Turner 1960]
Substrates and products in Pisum sativum: 3-phosphoglycerate + H2O -> 2,3-dihydroxypropanoic acid + phosphate (hydrolysis is more rapid than that of glucose monophosphates) [Turner 1960]; 4-nitrophenyl phosphate + H2O -> 4-nitrophenol + phosphate (hydrolysis is more rapid than that of glucose monophosphate) [Turner 1960]; AMP + H2O -> adenosine + phosphate [Turner 1960]; ATP + H2O -> ADP + phosphate (hydrolysis more rapid than that of glucose monophosphates) [Turner 1960]; D-fructose 1,6-diphosphate + H2O -> D-fructose + phosphate (hydrolysis was more rapid than that of glucose monophosphates) [Turner 1960]; D-fructose 1-phosphate + H2O -> D-fructose + phosphate [Turner 1960]; D-fructose 6-phosphate + H2O -> D-fructose + phosphate [Turner 1960]; 4-nitrophenyl phosphate + H2O -> 4-nitrophenol + phosphate [Saugy 1988]; D-glucose 1-phosphate + H2O -> D-glucose + phosphate [Saugy 1988]
Inhibitors (-) in Pisum sativum: HgCl2 (74% inhibition of D-glucose 1-phosphate hydrolysis by 0.2 mM) [Turner 1960]; iodoacetic acid (69% inhibition of D-glucose 1-phosphate hydrolysis by 10 mM) [Turner 1960]; Na2MoO4 (100% inhibition of D-glucose 1-phosphate hydrolysis by 1.0 mM) [Turner 1960]; NaF (75% inhibition of D-glucose 1-phosphate hydrolysis by 2.0 mM, 100% inhibition of D-glucose 1-phosphate hydrolysis by 20 mM) [Turner 1960]; phosphate (36% inhibition of D-glucose 1-phoshate hydrolysis by 0.075 mM, 52% inhibition of D-glucose 1-phosphate hydrolysis by 0.15 mM) [Turner 1960]; ATP (18.5% inhibition of D-glucose 1-phosphate hydrolysis by 1.0 mM) [Saugy 1988]; GDP (31% inhibition of D-glucose 1-phosphate hydrolysis by 1.0 mM) [Saugy 1988]; GTP (23.7% inhibition of D-glucose 1-phosphate hydrolysis by 1.0 mM) [Saugy 1988]; Na2MoO4 (50% inhibition of membrane bound activity by 0.1 mM) [Saugy 1988]; Na3VO4 (50% inhibition of membrane bound activity by 0.1 mM) [Saugy 1988]
Ki in Pisum sativum: 0.1 mM for Na2MoO4 [Turner 1960]; 0.1 mM for Na2MoO4 (membrane bound activity) [Saugy 1988]; 0.1 mM for Na3VO4 (membrane bound activity) [Saugy 1988]
Specific activity in Pisum sativum: 100 µmol/min/mg (purification procedure described) [Turner 1960]; 100 µmol/min/mg (with D-glucose 1-phosphate as substrate) [Turner 1960]; 637 µmol/min/mg (purification procedure described) [Turner 1960]; 637 µmol/min/mg (with D-glucose 6-phosphate as substrate) [Turner 1960]
Source tissue in Pisum sativum: epicotyl (membrane) [Saugy 1988]
pH optimum in Pisum sativum: 5.4 (with 0.5 mM D-glucose 6-phosphate as substrate) [Turner 1960]; 5.5-5.7 (with 0,5 mM D-glucose 1-phosphate as substrate) [Turner 1960]; 7.5 [Saugy 1988]
pH range in Pisum sativum: 4-7.5 (about 40% of maximal activity at pH 6.6 with 0.5 mM D-glucose 1-phosphate or with 0.5 mM D-glucose 6-phosphate) [Turner 1960]
Temperature optimum in Pisum sativum: 30 °C (temperature used in the assay with D-glucose 1-phosphate in 0.75mM Tris-acetic acid-buffer, pH5.4) [Turner 1960]; 30 °C (temperature used in the assay with 4-nitrophenyl phosphate in 50 mM Tris-HCl buffer, pH 7.5) [Saugy 1988]
Storage in Pisum sativum: -15 ºC, water, 2 months, little loss of activity [Turner 1960]
Names used in Pisum sativum: glucose monophosphatase [Turner 1960]; pea-seed acid phosphatase [Turner 1960]; glucose-1-phosphate-phosphatase [Saugy 1988]

Protein in Pantoea agglomerans: Q1W5Y8 [Greiner 2008]
Natural substrates and products in Pantoea agglomerans: D-glucose 1-phosphate + H2O -> D-glucose + phosphate [Greiner 2008]
Substrates and products in Pantoea agglomerans: D-glucose 1-phosphate + H2O -> D-glucose + phosphate (activity of recombinant enzyme towards glucose 1-phosphate shown to be 4.8fold higher than activity towards myo-inositol hexakisphosphate (phytate), kinetic parameters affected by entrapment of the enzyme in alginate beads) [Greiner 2008]; myo-inositol hexakisphosphate + H2O -> D-myo-inositol(1,2,4,5,6)pentakisphosphate + phosphate (i.e. phytate, kinetic parameters affected by entrapment of the enzyme in alginate beads, conversion into one single myo-inositol pentakisphosphate isomer) [Greiner 2008]
KM in Pantoea agglomerans: 0.35 mM for myo-inositol hexakisphosphate (free enzyme, pH 4.5, 37°C) [Greiner 2008]; 0.84 mM for myo-inositol hexakisphosphate (entrapped enzyme, pH 4.5, 37°C) [Greiner 2008]
kcat in Pantoea agglomerans: 8 s-1 for myo-inositol hexakisphosphate (entrapped enzyme, pH 4.5, dropped as a consequence of entrapment) [Greiner 2008]; 20.5 s-1 for myo-inositol hexakisphosphate (free enzyme, pH 4.5) [Greiner 2008]
Specific activity in Pantoea agglomerans: specific activities of recombinant enzymes similar to those of wild-type towards myo-inositol hexakisphosphate (i.e. phytate) and glucose 1-phosphate as substrates, entrapment in alginate beads, free enzyme looses less than 5% phosphatase activity within 2 h in 20 mM Tris-HCl buffer, pH 8.0, transfer limitation is responsible for the reduced reaction rate of the entrapped enzyme, complete conversion of myo-inositol hexakisphosphate into one single myo-inositol pentakisphosphate isomer, identified as D-myo-inositol(1,2,4,5,6)pentakisphosphate, shown to be feasible by using the enzyme-loaded alginate beads in batch operations [Greiner 2008]
pH optimum in Pantoea agglomerans: 4.5 (determined for the free and the entrapped enzyme) [Greiner 2008]
pH range in Pantoea agglomerans: 3-8 (phytate dephosphorylation by the alginate reactor analyzed) [Greiner 2008]
Temperature optimum in Pantoea agglomerans: 60 °C (free enzyme exhibits maximal activity at) [Greiner 2008]; 70 °C (maximum catalytic activity of entrapped enzyme at) [Greiner 2008]
Temperature range in Pantoea agglomerans: 25-80 °C (activities of free and entrapped enzyme determined at, dephosphorylation of myo-inositol hexakisphosphate (phytate) increases with raising temperature, compared to the free-form activity, reaction rate of the alginate reactor is markedly reduced, 30-75% depending on temperature) [Greiner 2008]
pH stability in Pantoea agglomerans: pH dependence not affected by entrapment in alginate beads [Greiner 2008]
Thermal stability in Pantoea agglomerans: temperature stability enhanced as a consequence of entrapment in alginate beads [Greiner 2008]
Stability in Pantoea agglomerans: entrapped enzyme shows a high operational stability by retaining almost full activity even after ten uses [Greiner 2008]
Cloning in Pantoea agglomerans: expressed in Escherichia coli BL21(DE3), pET-22b(+) and pIP5 vectors [Greiner 2008]
Purification in Pantoea agglomerans: gel filtration [Greiner 2008]

Protein in Citrobacter braakii: agp (D3GGN3) [Kim 2009]
Substrates and products in Citrobacter braakii: D-fructose 6-phosphate + H2O -> D-fructose + phosphate [Kim 2009]; D-glucose 1-phosphate + H2O -> D-glucose + phosphate [Kim 2009]; D-glucose 6-phosphate + H2O -> D-glucose + phosphate [Kim 2009]; D-mannose 6-phosphate + H2O -> D-mannose + phosphate [Kim 2009]
KM in Citrobacter braakii: 0.5 mM for D-glucose 6-phosphate (Vmax: 0.8 micromol/min/mg) [Kim 2009]; 1.9 mM for D-glucose 6-phosphate (Vmax: 2.2 micromol/min/mg) [Kim 2009]; 5.12 mM for D-glucose 1-phosphate (Vmax: 1.9 micromol/min/mg) [Kim 2009]; 9 mM for D-mannose 6-phosphate (Vmax: 2.6 micromol/min/mg) [Kim 2009]
Molecular weight in Citrobacter braakii: 43710 Da (calculated from cDNA) [Kim 2009]; 46000 Da (SDS-PAGE) [Kim 2009]
pH optimum in Citrobacter braakii: 5 (assay at and optimal pH) [Kim 2009]
pH range in Citrobacter braakii: 3.5-7.5 [Kim 2009]
Temperature optimum in Citrobacter braakii: 45 °C (assay at and optimal temperature) [Kim 2009]
Thermal stability in Citrobacter braakii: 55 °C (enzyme ist stable up to 55°C 30 min) [Kim 2009]
Purification in Citrobacter braakii: (NH4)2SO4 precipitation, DEAE-sepharose chromatography, CM-sepharose chromatography and FPLC chromatography [Kim 2009]
Names used in Citrobacter braakii: agpC [Kim 2009]

Protein in Pantoea sp. 3.5.1: A0A075FFV0 [Suleimanova 2015]
Natural substrates and products in Pantoea sp. 3.5.1: alpha-D-glucose 1-phosphate + H2O -> D-glucose + phosphate [Suleimanova 2015]; the bifunctional enzyme also exhibits 3-phytase activity, cf. EC 3.1.3.8 [Suleimanova 2015]
Substrates and products in Pantoea sp. 3.5.1: alpha-D-glucose 6-phosphate + H2O -> D-glucose + phosphate [Suleimanova 2015]; beta-glyceryl phosphate + H2O -> glycerol + phosphate [Suleimanova 2015]; glucose-1-phosphatase enzymes and, specifically, Agp phytases are known to have a broad substrate specificity. The bifunctional enzyme from Pantoea sp. 3.5.1 also exhibits 3-phytase activity, cf. EC 3.1.3.8. Broad substrate specificity, substrates are phytate and many other phosphate-containing substrates, such as AMP, NADP, pNPP, 1-naphthyl phosphate, glucose phosphates, beta-glycerol phosphate, and diphosphate, overview [Suleimanova 2015]
KM in Pantoea sp. 3.5.1: 0.24 mM for alpha-D-glucose 1-phosphate (recombinant His-tagged enzyme, pH and temperature not specified in the publication) [Suleimanova 2015]
Specific activity in Pantoea sp. 3.5.1: 5.92 µmol/min/mg (purified recombinant His-tagged enzyme, pH and temperature not specified in the publication, substrate alpha-D-glucose 1-phosphate) [Suleimanova 2015]
Function in Pantoea sp. 3.5.1: evolution (the enzyme AgpP from Pantoea sp. 3.5.1. belongs to the Agp subfamily of histidine acid phosphatases with 3-phytase specificity) [Suleimanova 2015]
Localisation in Pantoea sp. 3.5.1: extracellular [Suleimanova 2015]
Source tissue in Pantoea sp. 3.5.1: ability of the Pantoea sp. 3.5.1 isolate to grow with insoluble Ca-phytate as the sole source of phosphorus, not due to the secretion of an extracellular phytase [Suleimanova 2015]
Cloning in Pantoea sp. 3.5.1: gene agpP, DNA and amino acid sequence determination and analysis, recombinant expression of His-tagged enzyme lacking the signal peptide in Escherichia coli [Suleimanova 2015]
Purification in Pantoea sp. 3.5.1: native enzyme by dialysis, anion exchange chromatography, and gel filtration, recombinant His-tagged enzyme lacking the signal peptide from Escherichia coli by nickel affinity chromatography [Suleimanova 2015]
Names used in Pantoea sp. 3.5.1: agpP [Suleimanova 2015]; cf. EC 3.1.3.8 [Suleimanova 2015]

References:
[Pradel 1988] Pradel, E.; Boquet, P.L. Acid phosphatases of Escherichia coli: molecular cloning and analysis of agp, the structural gene for a periplasmic acid glucose phosphatase (1988), J. Bacteriol., 170, 4916.
[Dassa 1990] Dassa, J.; Marck, C.; Boquet, P.L. The complete nucleotide sequence of the Escherichia coli gene appA reveals significant homology between pH 2.5 acid phosphatase and glucose-1-phosphatase (1990), J. Bacteriol., 172, 5497-5500.
[Pradel 1990] Pradel, E.; Marck, Ch.; Boqet, P.L. Nucleotide Sequence and Transcriptional Analysis of the Escherichia coli agp Gene Encoding Periplasmic Acid Glucose-1-Phosphatase (1990), J. Bacteriol., 172, 802- 807.
[Pradel 1991] Pradel, E.; Boquet, P.L. Utilization of exogenous glucose-1-phosphate as a source of carbon or phosphate by Escherichia coli K12: respective roles of acid glucose-1-phosphatase, hexose-phosphate permease, phosphoglucomutase and alkaline phosphatase (1991), Res. Microbiol., 142, 37- 45.
[Turner 1960] Turner, D.H.; Turner, J.F. The hydrolysis of glucose monophosphates by a phosphatase preparation from pea seeds (1960), Biochem. J., 74, 486-491.
[Saugy 1988] Saugy, M.; Farkas, V.; MacLachlan, G. Phosphatases and phosphodiesterases interfere with 1,3-(-D)-glucan synthase activity in pea epicotyl membrane preparations (1988), Eur. J. Biochem., 177, 135- 138.
[Faulkner 1955] Faulkner, P. A hexose-1-phosphatase in silkworm blood (1955), Biochem. J., 60, 590-596.
[Konichev 1997] Konichev, A.S. Metabolic role of the multiple forms of glucose-1-phosphatase, NAD+-and NADP+-dependent sorbitol dehydrogenases, acid phosphatase, and glucose-6-phosphate dehydrogenase in tissues and organs of the silkworm (1997), Biochemistry, 62, 543-550.
[Joh 1998] Joh, T.; Yazaki, J.; Suzuki, K.; Hayakawa, T. Isolation and properties of glucose-1-phosphatase from mycelia of Pholiota nemako (1998), Biosci. Biotechnol. Biochem., 62, 2251-2253.
[Jia 2001] Jia, Z.; Cottrill, M.; Pal, G.P.; Lee, D.; Sung, M.; Forsberg, C.W.; Phillips, J.P. Purification, crystallization and preliminary X-ray analysis of the Escherichia coli glucose-1-phosphatase (2001), Acta Crystallogr. Sect. D, 57, 314-316.
[Lee 2003] Lee, D.C.; Cottrill, M.A.; Forsberg, C.W.; Jia, Z. Functional insights revealed by the crystal structures of Escherichia coli glucose-1-phosphatase (2003), J. Biol. Chem., 278, 31412-31418.
[Herter 2006] Herter, T.; Berezina, O.V.; Zinin, N.V.; Velikodvorskaya, G.A.; Greiner, R.; Borriss, R. Glucose-1-phosphatase (AgpE) from Enterobacter cloacae displays enhanced phytase activity (2006), Appl. Microbiol. Biotechnol., 70, 60-64.
[Greiner 2008] Greiner, R.; Sajidan, S. Production of D-myo-inositol(1,2,4,5,6)pentakisphosphate using alginate-entrapped recombinant Pantoea agglomerans glucose-1-phosphatase (2008), Braz. Arch. Biol. Technol., 51, 235-246.
[Kim 2009] Kim, Y.O.; Kim, H.W.; Park, I.S.; Lee, J.H.; Lee, S.J.; Kim, K.K. Purification, characterization, and gene cloning of glucose-1-phosphatase from Citrobacter braakii (2009), J. Gen. Appl. Microbiol., 55, 345-350.
[Kim 2010] Kim, Y.; Park, I.; Nam, B.; Kong, H.; Kim, W.; Lee, S.; Kim, K. Gene cloning, expression, and characterization of glucose-1-phosphatase from Enterobacter cloacae B11 (2010), Fish. Aqua. Sci., 13, 49-55.
[Suleimanova 2015] Suleimanova, A.D.; Beinhauer, A.; Valeeva, L.R.; Chastukhina, I.B.; Balaban, N.P.; Shakirov, E.V.; Greiner, R.; Sharipova, M.R. Novel glucose-1-phosphatase with high phytase activity and unusual metal ion activation from soil bacterium Pantoea sp. strain 3.5.1 (2015), Appl. Environ. Microbiol., 81, 6790-6799 .